L-lysine biosynthesis via DAP pathway in Salmonella arizonae (strain ATCC BAA-731 / CDC346-86 / RSK2980)

Class: Amino-acid biosynthesis

Sub-pathway: (S)-tetrahydrodipicolinate from L-aspartate
Step 3 of 4: 4-hydroxy-tetrahydrodipicolinate synthase, gene dapA (SARI_00393), UniProt A9MHQ2, EC 4.3.3.7
  L-aspartate 4-semialdehyde + pyruvate = (2S,4S)-4-hydroxy-2,3,4,5-tetrahydrodipicolinate + H2O + H(+) [RHEA:34171]
  Location: Cytoplasm
  Evidence for the pathway: by sequence model
Step 4 of 4: 4-hydroxy-tetrahydrodipicolinate reductase, gene dapB (SARI_02943), UniProt A9MR41, EC 1.17.1.8
  (S)-2,3,4,5-tetrahydrodipicolinate + NAD(+) + H2O = (2S,4S)-4-hydroxy-2,3,4,5-tetrahydrodipicolinate + NADH + H(+) [RHEA:35323]
  (S)-2,3,4,5-tetrahydrodipicolinate + NADP(+) + H2O = (2S,4S)-4-hydroxy-2,3,4,5-tetrahydrodipicolinate + NADPH + H(+) [RHEA:35331]
  Location: Cytoplasm
  Evidence for the pathway: by sequence model

Sub-pathway: LL-2,6-diaminopimelate from (S)-tetrahydrodipicolinate (succinylase route)
Step 1 of 3: 2,3,4,5-tetrahydropyridine-2,6-dicarboxylate N-succinyltransferase, gene dapD (SARI_02791), UniProt A9MPJ6, EC 2.3.1.117
  (S)-2,3,4,5-tetrahydrodipicolinate + succinyl-CoA + H2O = (S)-2-succinylamino-6-oxoheptanedioate + CoA [RHEA:17325]
  Location: Cytoplasm
  Evidence for the pathway: by sequence model
Step 3 of 3: Succinyl-diaminopimelate desuccinylase, gene dapE (SARI_00399), UniProt A9MHQ8, EC 3.5.1.18
  N-succinyl-(2S,6S)-2,6-diaminopimelate + H2O = (2S,6S)-2,6-diaminopimelate + succinate [RHEA:22608]
  Cofactors: Zn(2+), Co(2+)
  Evidence for the pathway: by sequence model
